Pathway figure: The mechanism of celastrol in TGFB/Smad signaling pathway
Paper: Celastrol inhibits colorectal cancer through TGF-β1/Smad signaling. Zhitao Jiang, et al. Onco Targets Ther. 2019;12:509-518. PMC6331187, F8
Automatic matches of the figure's words to Homo sapiens gene names (unchecked): TGFBR2, TGFBR1, SMAD2, SMAD3, SMAD4
Automatic matches of the figure's words to Mus musculus gene names (unchecked): Tgfbr2, Tgfbr1, Smad2, Smad3, Smad4

Caption: The mechanism of celastrol in TGF-β/Smad signaling pathway.
